Reaction: O-[S-(15Z-tetratriacontenoylpantetheine)-4'-phosphoryl]-L-serine(1-) residue (MNXM11080) + Malonyl-acyl-carrierprotein- (MNXM731940) = O-{S-[(17Z)-3-oxohexatriacontenoylpantetheine]-4'-phosphoryl}-L-serine(1-) residue (MNXM11082) + CO2 (MNXM13) + Holo-ACP-Synthases (MNXM527166)
Not balanced or not checked.
Compounds:
- O-[S-(15Z-tetratriacontenoylpantetheine)-4'-phosphoryl]-L-serine(1-) residue (MNXM11080; chebi:87877), C48H89N3O9PS*2, charge -1, SMILES [*]N[C@@H](COP(=O)([O-])OCC(C)(C)[C@@H](O)C(=O)NCCC(=O)NCCSC(=O)CCCCCCCCCCCCC/C=C\CCCCCCCCCCCCCCCCCC)C([*])=O
- Malonyl-acyl-carrierprotein- (MNXM731940; seedM:cpd11492)
- O-{S-[(17Z)-3-oxohexatriacontenoylpantetheine]-4'-phosphoryl}-L-serine(1-) residue (MNXM11082; chebi:87916), C50H91N3O10PS*2, charge -1, SMILES [*]N[C@@H](COP(=O)([O-])OCC(C)(C)[C@@H](O)C(=O)NCCC(=O)NCCSC(=O)CC(=O)CCCCCCCCCCCCC/C=C\CCCCCCCCCCCCCCCCCC)C([*])=O
- CO2 (MNXM13; chebi:16526), CO2, charge 0, SMILES O=C=O
- Holo-ACP-Synthases (MNXM527166; seedM:cpd27255)

The same reaction in each source database:
- ModelSEED: Malonyl-acyl-carrierprotein- + a cis-delta15-C34:1-[acp] = CO2 + Holo-ACP-Synthases + a cis-delta17-3-oxo-C36:1-[acp]

Names: cis-delta17-3-oxo-C36:1-[acyl-carrier protein] synthase; RXN1G-840.c; RXN1G-840.e; beta-ketoacyl-[acyl-carrier-protein] synthase I
EC numbers: 2.3.1.41 (beta-ketoacyl-[acyl-carrier-protein] synthase I)
Source identifiers: ModelSEED rxn26706, ModelSEED rxn38655
MetaNetX MNXR177857
